aldehyde:oxygen oxidoreductase
KEGG reaction R04085

[Equation]
1-Methylnicotinamide + Oxygen + H2O <=> N1-Methyl-4-pyridone-5-carboxamide + Hydrogen peroxide + H+

[Compounds]
- H2O (C00001, H2O)
- Oxygen (C00007, O2)
- Hydrogen peroxide (C00027, H2O2)
- H+ (C00080, H)
- 1-Methylnicotinamide (C02918, C7H9N2O)
- N1-Methyl-4-pyridone-5-carboxamide (C05843, C7H8N2O2)

[Substrate-product pairs]
- 1-Methylnicotinamide / N1-Methyl-4-pyridone-5-carboxamide (RC01074)
- Oxygen / Hydrogen peroxide (RC02755)

[Pathways]
- Nicotinate and nicotinamide metabolism (map00760)
- Metabolic pathways (map01100)

[Enzymes]
- aldehyde oxidase (EC 1.2.3.1)

[Orthologs]
- aldehyde oxidase (AOX, K00157): human AOX1
